Equation: a 3-O-[beta-D-galactosyl-(1->3)-N-acetyl-alpha-D-galactosaminyl]-L-threonyl-[protein] + H2O = beta-D-galactosyl-(1->3)-N-acetyl-D-galactosamine + L-threonyl-[protein]
Left side:
- a 3-O-[beta-D-galactosyl-(1->3)-N-acetyl-alpha-D-galactosaminyl]-L-threonyl-[protein]: GENERIC:13923; reactive part a 3-O-[beta-D-galactosyl-(1->3)-N-acetyl-alpha-D-galactosaminyl]-L-threonine residue (CHEBI:137950)
- H2O [water]: CHEBI:15377; formula H2O, charge 0; SMILES O
Right side:
- beta-D-galactosyl-(1->3)-N-acetyl-D-galactosamine [β-D-Galp-(1→3)-D-GalpNAc]: CHEBI:546807; formula C14H25NO11, charge 0; SMILES CC(=O)N[C@H]1C(O)O[C@H](CO)[C@H](O)[C@@H]1O[C@@H]1O[C@H](CO)[C@H](O)[C@H](O)[C@H]1O
- L-threonyl-[protein]: GENERIC:11060; reactive part L-threonine residue (CHEBI:30013)
Reaction SMILES (left to right): *N[C@H](C(*)=O)[C@@H](C)O[C@H]1O[C@H](CO)[C@H](O)[C@H](O[C@@H]2O[C@H](CO)[C@H](O)[C@H](O)[C@H]2O)[C@H]1NC(C)=O.[H]O[H]>>CC(=O)N[C@H]1C(O)O[C@H](CO)[C@H](O)[C@@H]1O[C@@H]1O[C@H](CO)[C@H](O)[C@H](O)[C@H]1O.*N[C@H](C(*)=O)[C@@H](C)O
Status: approved, chemically balanced.

Enzymes curated in Swiss-Prot (3 proteins, 3 organisms):
- Streptococcus pneumoniae (strain ATCC BAA-255 / R6): spr0328 (Q8DR60; experimental; PMID:21877)
- Renibacterium salmoninarum (strain ATCC 33209 / DSM 20767 / JCM 11484 / NBRC 15589 / NCIMB 2235): RSal33209_1326 (A9WNA0; by similarity)
- Streptococcus pneumoniae serotype 4 (strain ATCC BAA-334 / TIGR4): SP_0368 (Q2MGH6; by similarity)

Literature: PMID:18635885, PMID:19502354, PMID:18559962

Enzyme classification: EC 3.2.1.97, endo-alpha-N-acetylgalactosaminidase
Gene Ontology function: GO:0033926 endo-alpha-N-acetylgalactosaminidase activity
Cross-references: MetaCyc 3.2.1.97-RXN; KEGG R06140
Rhea entry RHEA:54540.
